# desmin
KEGG ortholog K07610
Symbol: DES

[Pathways]
- Cadherin signaling (map04519)
- Cytoskeleton in muscle cells (map04820)
- Hypertrophic cardiomyopathy (map05410)
- Arrhythmogenic right ventricular cardiomyopathy (map05412)
- Dilated cardiomyopathy (map05414)

[Diseases]
- Dilated cardiomyopathy (H00294)
- Myofibrillar myopathies (H00595)
- Scapuloperoneal myopathy (H00656)
- Restrictive cardiomyopathy (H01219)

[Functional classification]
- KEGG Orthology (KO) > Brite Hierarchies > Protein families: signaling and cellular processes > Cytoskeleton proteins
- Cytoskeleton proteins > Eukaryotic cytoskeleton proteins > Intermediate filaments > Intermediate filaments > Type III

[Genes in model organisms]
- Homo sapiens (human): DES
- Mus musculus (house mouse): Des
- Rattus norvegicus (rat): Des
- Danio rerio (zebrafish): desma, ngs, desmb

[References]
- Cetin N et al. A novel desmin mutation leading to autosomal recessive limb-girdle muscular dystrophy: distinct histopathological outcomes compared with desminopathies. J Med Genet 50:437-43 (2013) doi:10.1136/jmedgenet-2012-101487
